Text mining of the figure suggests these Homo sapiens genes: INVS, VANGL2, FZD3, MKS1, RHOA

Caption: Non-canonical Wnt signaling at the primary cilium. Non-canonical Wnt ligands bind to Frizzled 3 (Fzd3) receptor, which triggers asymmetric localisation of Vangl2 in the cell. This pathway acts through Dvl to activate RhoA, and the JNK pathway, to stimulate Ca2+ release to stimulate remodeling of the actin cytoskeleton. This is dependent upon correct definition of cell polarity by basal body migration to the apical cell surface. This migration is regulated by Dvl, by transition zone proteins meckelin (TMEM67) and TMEM216 and by basal body protein MKS1. Inversin also plays a role.
Paper: Signaling through the Primary Cilium. Gabrielle Wheway, et al. Front Cell Dev Biol. 2018;6:8. PMC5809511, F4
Pathway figure: Non-canonical Wnt signaling at the primary cilium
